FMDV-3A inhibition of host IRF3 via DDX56 (Human-Aphthovirus)
Organism: Homo sapiens, Foot-and-mouth disease virus (strain A10-61)
Type: Gene Ontology causal activity model
Gene products: DDX56, IPO5, IRF3, P03306, TBK1

Activities:
1. protein-macromolecule adaptor activity, enabled by P03306 [PMID 31445188]
   input: DDX56 [PMID 31445188]
   occurs in: host cell nucleus [PMID 31445188]
   part of: symbiont-mediated suppression of host type I interferon-mediated signaling pathway [PMID 31445188]
   directly positively regulates (+) step 2 (DDX56 protein sequestering activity) [PMID 31445188]

2. protein sequestering activity, enabled by DDX56 [PMID 31340999]
   input: IRF3 [PMID 31340999]
   occurs in: nucleus [PMID 31340999]
   part of: negative regulation of type I interferon production [PMID 31340999]
   directly negatively regulates (-) step 4 (IPO5 nuclear import signal receptor activity) [PMID 31340999]

3. protein serine/threonine kinase activity, enabled by TBK1 [PMID 29441066]
   input: IRF3 [PMID 29441066]
   occurs in: cytoplasm [PMID 29251827]
   part of: cytoplasmic pattern recognition receptor signaling pathway [PMID 29441066]
   provides input for step 4 (IPO5 nuclear import signal receptor activity) [PMID 29441066]

4. nuclear import signal receptor activity, enabled by IPO5 [PMID 31340999]
   input: IRF3 [PMID 31340999]
   occurs in: nuclear membrane [PMID 31340999]
   part of: protein import into nucleus [PMID 31340999]
   directly positively regulates (+) step 5 (IRF3 DNA-binding transcription factor activity) [PMID 31340999]

5. DNA-binding transcription factor activity, enabled by IRF3 [PMID 8524823]
   occurs in: chromatin [PMID 8524823]
   part of: cytoplasmic pattern recognition receptor signaling pathway [PMID 8524823]